A compound

Properties:
Formula: C51H82O23
Exact mass: 1062.5247
Mol weight: 1063.18

Classification:
Phytochemical compounds > Terpenoids > Steroids > Furostan

This compound is Avenacoside A.
KEGG compound C08887
Also called: Nuatigenin 3-O-{alpha-L-rhamnopyranosyl-(1->2)-[beta-D-glucopyranosyl-(1->4)]-beta-D-glucopyranoside}-26-O-beta-D-glucopyranoside

Comment:
Revised structure of avenacoside A. [PMID:22972708]

Cross-references:
CAS: 24915-65-9
PubChem: 11080
KNApSAcK: C00003564
NIKKAJI: J783.389J
